Model for the role of NEDDylation in nuclear proteotoxic stress response
NEDDylation promotes nuclear protein aggregation and protects the Ubiquitin Proteasome System upon proteotoxic stress. Chantal M. Maghames, et al. Nat Commun. 2018;9:4376. PMC6197266, Fig. 10

Model for the role of NEDDylation in nuclear proteotoxic stress response. Upon proteotoxic stress the load of misfolded ubiquitinated proteins is increased compromising the function of UPS. The activation of NEDD8 by the ubiquitin E1 enzyme UBA1 and its conjugation by E3-ligases such as HUWE1 results in the modification of substrates with NEDD8 and ubiquitin possibly with hybrid NEDD8/ubiquitin chains. This provides a regulatory pathway to prevent substrate targeting to the proteasome, promoting the transient aggregation of a group of proteins. This protects the UPS from the stress-induced toxicity
